EC 2.3.1.157, glucosamine-1-phosphate N-acetyltransferase (SABIO-RK enzyme)
Other names: acetyl-CoA:alpha-D-glucosamine-1-phosphate N-acetyltransferase
Class: Transferases > Acyltransferases > Acyltransferases

Reactions measured:
- Acetyl-CoA + D-Glucosamine 1-phosphate <-> Coenzyme A + N-Acetyl-D-glucosamine 1-phosphate
- Acetyl-CoA + UDPglucosamine <-> Coenzyme A + UDP-N-acetyl-D-glucosamine
- Acetyl-CoA + D-Glucosamine <-> N-Acetyl-D-glucosamine + Coenzyme A
- Acetyl-CoA + D-Galactosamine 1-phosphate <-> Coenzyme A + N-Acetyl-D-galactosamine 1-phosphate
- D-Glucosamine 1-phosphate + Propanoyl-CoA <-> Coenzyme A + N-Propionyl-D-glucosamine 1-phosphate
- D-Glucosamine 1-phosphate + Butanoyl-CoA <-> Coenzyme A + N-Butyryl-D-glucosamine 1-phosphate